Organism: Homo sapiens
Category: Metabolic

Compounds and other labels in the diagram
Amino acids; Protein

Pathway: Camrelizumab Drug Metabolism (SMP0129572)